# Aclacinomycin S <=> Aclacinomycin N
KEGG reaction R09333

## Equation
Aclacinomycin S <=> Aclacinomycin N

## Compounds
  Aclacinomycin S (C18635, C36H45NO13)
  Aclacinomycin N (C18637, C42H55NO15)

## Substrate-product pairs
  Aclacinomycin S / Aclacinomycin N (RC00049)

## Pathways
  Biosynthesis of type II polyketide products (map01057)
  Biosynthesis of secondary metabolites (map01110)
